1 reaction in ModelSEED biochemistry, ordered through shared intermediates.

1. rxn47728 | unnamed reaction | H2S + NAD-P-OR-NOP <=> S + NADH-P-OR-NOP | EC 1.8.1.18

Name of this MetaCyc pathway: sulfur reduction III
Classes: Sulfur Reduction; Sulfur Compound Metabolism; Inorganic Nutrient Metabolism; Degradation/Utilization/Assimilation